Olfr825 (MGI:MGI:3030659)
Organism: Mus musculus
Type: Gene Ontology causal activity model

Annotated activities:
- Or9k2 acts causally upstream of or within G protein-coupled receptor signaling pathway [sequence alignment: PMID 14611657]
- Or9k2 acts causally upstream of or within sensory perception of smell [sequence alignment: PMID 14611657]
- Or9k2 has olfactory receptor activity [sequence alignment: PMID 14611657]
Other statements:
- Or9k2 (located in membrane) [sequence alignment: PMID 14611657]